PLPP4 (Homo sapiens): relations recorded in Comparative Toxicogenomics Database
Gene-to-gene relations here were derived automatically, often by joining two papers through a shared chemical. They need not mean that one gene acts on the other.

PLPP4 has its expression controlled by NOG [PMID 27188386].
PLPP4 is affected by 4,4'-sulfonyldiphenol [PMID 27685785]; CGP 52608 [PMID 28238834]; aflatoxin B1 [PMID 27153756]; all-trans-retinoic acid [PMID 23724009]; benzo[a]pyrene [PMID 27901495]; bisphenol A [PMID 31601247]; cadmium atom [PMID 31082426]; calcitriol [PMID 26485663]; dexamethasone [PMID 25047013]; dimethylarsinous acid [PMID 23487506]; dorsomorphin [PMID 27188386]; doxorubicin [PMID 29803840]; entinostat [PMID 26272509, 27188386]; methyl methanesulfonate [PMID 23649840]; methylarsonous acid [PMID 23487506]; methylmercury chloride [PMID 28001369]; nickel atom [PMID 24768652, 25583101]; nickel sulfate [PMID 22714537]; permethrin [PMID 37047231]; potassium chromate [PMID 22714537]; sodium arsenite [PMID 22714537]; temozolomide [PMID 31758290]; testosterone [PMID 33359661]; trichostatin A [PMID 24935251]; triclosan [PMID 30510588].
PLPP4 is affected by valproic acid [PMID 23179753, 25979313, 26272509, 27188386, 28001369, 29154799].
PLPP4 is in a complex with RORA.